A compound

[Properties]
  Formula: C13H18NO12PR4(C5H8O6PR)n

[Reactions]
  this compound + H2O <=> N-Substituted amino acid + tRNA (R04238, EC 3.1.1.29)

This compound is N-Substituted aminoacyl-tRNA.
KEGG compound C03880

[Comment]
  Generic compound in reaction hierarchy

[Cross-references]
  PubChem: 6613
